Possible Homo sapiens genes, matched automatically to the figure's text: AIMP2, CD79B, BCAP29, MRO, EPHB2, MAPK1, MAPK3, MAPK8, MAPK9, MAPK10, MAPK11, MAPK12, MAPK13, MAPK14, CRK, GRAP2, AHSA1, POLDIP2, IRF6, TRA, THRA, TRAC, TLR1, TLR2, TLR3, TLR4, TLR5, TLR6, TLR7, TLR8, TLR9, TLR10, FOS, FOSB, JUN, JUNB, JUND, RELA, SYT1, GORASP1, WNK1, CD40, ARHGEF7, ASCC1, H3P40, NFKB1

Caption: The differential bacteria in obesity and as a causation to obese. (A) Intestinal bacteria was both the cause and syndrome for the obesity. Causation relationship between the disease and organic bacteria. Microbiota transplanted from the obesity children to germ free mice caused the same syndromes. The strain of Enterobacter cloacae B29 was proved as the prime culprit to little fatties’ children syndrome. Toxins such LPS produced through playing pleiotropic role one pathway was recognized by toll like receptor 4 to upstream signal pathway to regulate gut permeability, and control adipose tissue metabolism through mediating cannabinoid-driven adipogenesis, which accelerated the syndrome of obesity. (B) Then possible molecular signal pathway of Enterobacter cloacae B29 regulated the adipose tissue metabolism. The toxin produced by Enterobacter cloacae B29 can promote the syndrome. Toxins such LPS produced through playing pleiotropic role one pathway was recognized by toll like receptor 4 to upstream signal pathway to regulate gut permeability. The signaling pathways involved include the ERK/p38/JNK and nuclear transcription factor pathways were enrolled to control adipose tissue metabolism through mediating cannabinoid-driven adipogenesis, which accelerated the syndrome of obesity.
Paper: Precise strategies for selecting probiotic bacteria in treatment of intestinal bacterial dysfunctional diseases. Jiajun Yang, et al. Front Immunol. 2022;13:1034727. PMC9632739, F1
Pathway figure: Precise strategies for selecting probiotic bacteria in treatment of intestinal bacterial dysfunctional diseases
